Pathway figure: Proposed LG metabolic pathway in B
Paper: Conversion of levoglucosan into glucose by the coordination of four enzymes through oxidation, elimination, hydration, and reduction. Yuya Kuritani, et al. Sci Rep. 2020;10:20066. PMC7676230, F6

Caption: Proposed LG metabolic pathway in B. smithii S-2701M.
